# GHSR1a-PTGIR complex

Organism: Homo sapiens
Source: CORUM
Cell line: HEK293 cells
Purification: anti tag coimmunoprecipitation
Reference: PMID 18573679

The prostaglandin E2 receptor subtype EP3-I, prostacyclin (IP) receptors and thromboxane A2 (TP) receptors can oligomerize with ghrelin receptors and can decrease its cell surface expression. As a consequence, these vasoactive prostanoid receptors would be expected to attenuate cardiovascular and anti-inflammatory responses dependent on the constitutive activity of ghrelin receptors. EP3-I, IP and TP, decrease constitutive activation of phospholipase C by GHS-R1alpha (PMID: 18573679). GHSR is alternatively spliced, the splice variant in this complex is variant 1a.

Subunits (2):
- PTGIR (prostaglandin I2 receptor): Prostacyclin receptor
- GHSR (growth hormone secretagogue receptor): Growth hormone secretagogue receptor type 1

Functions: G protein-coupled receptor signaling pathway; negative regulation of phospholipase C-activating G protein-coupled receptor signaling pathway
